Regulated entity: MAD1L1
Type: protein
Organism: Homo sapiens
Identifier: Q9Y6D9
Protein name: Mitotic spindle assembly checkpoint protein MAD1

Curated causal relations that act on it:
CENPE (Centromere-associated protein E) up-regulates the activity of MAD1L1 (indirect).
  Evidence (PMID 12925705; Mus musculus, fibroblast): CENP-E is required for efficient recruitment of BubR1, Mad1, and Mad2 to attached and newly unattached kinetochores

RPS6KA3 (Ribosomal protein S6 kinase alpha-3) up-regulates the activity of MAD1L1 (indirect).
  Evidence (PMID 20383198; Homo sapiens): We also show that this kinase might also participate in the maintenance of the SAC in mammalian cells as Rsk2 knockdown in these cells prevents the kinetochore localization of Mad1, Mad2 and CENP-E under checkpoint conditions.

MAX (Protein max) up-regulates the activity of MAD1L1 by binding.
  Evidence (PMID 7954804; Homo sapiens; 2): the role MAX plays in transcription is thought to be primarily as a cofactor for DNA binding. In this capacity, however, it appears to be essential for most, if not all, the known biological activities of MYC. MAX also functions as a cofactor for DNA binding for a group of bHLHZip proteins related to MYC, including MNT, MXD1-4 (formerly Mad1, Mxi1, Mad3 and Mad4), and MGA. Like MYC, these proteins do not homodimerize and appear to be incapable of binding DNA on their own, but when bound to MAX, they recognize E-box sequences.

TPR (Nucleoprotein TPR) up-regulates MAD1L1 by binding.
  Evidence (PMID 18981471; Homo sapiens, HeLa cell): Tpr directly binds to mad1 and mad2. / depletion of tpr decreases the levels of mad1 at kinetochores during prometaphase, correlating with the inability of mad1 to activate mad2, which is required for inhibiting apc(cdc20).

ATM (Serine-protein kinase ATM) up-regulates the activity of MAD1L1 by phosphorylation at Ser214 (KIQELQAsQEARADH).
  Evidence (PMID 24728176; Homo sapiens): ATM mediated Mad1 Serine 214 phosphorylation regulates Mad1 dimerization and the spindle assembly checkpoint. Together, these findings reveal an important role of ATM-mediated Mad1 Serine 214 phosphorylation in mitosis.

PLK1 (Serine/threonine-protein kinase PLK1) up-regulates the activity of MAD1L1 by phosphorylation at Thr680 (SKMQLLEtEFSHTVG).
  Evidence (PMID 18922800; in vitro): These findings indicate mechanistic roles contributed by protein phosphorylation and Plk1 to the SAC activity of Mad1.Here, we have studied the phosphorylation of Mad1 and mapped using liquid chromatography-tandem mass spectrometry several phosphorylated amino acids in this protein. One phosphorylated residue, Thr680, was characterized to be important for the kinetochore localization of Mad1 and its SAC function.

TTK (Dual specificity protein kinase TTK) up-regulates the activity of MAD1L1 by phosphorylation.
  Evidence (PMID 18541701; in vitro): Furthermore, although catalytically inactive Mps1 can restore kinetochore localization of Mad1, only the active kinase restores Mad2 localization. Indeed, Mps1 can phosphorylate Mad1 in vitro.

BUB1 (Mitotic checkpoint serine/threonine-protein kinase BUB1) up-regulates the activity of MAD1L1 by relocalization.
  Evidence (PMID 11402067): Spindle checkpoint protein Bub1 is required for kinetochore localization of Mad1, Mad2, Bub3, and CENP-E, independently of its kinase activity